DYRK1A (dual-specificity tyrosine-(Y)-phosphorylation regulated kinase 1A)
Signalling relations curated in SPIKE. Organism: Homo sapiens.

Downstream: DYRK1A activates (+) GLI1 by phosphorylation [Mao 2002, PMID 12138125]
Interacts with: YWHAG (Y2H) [PMID 15324660, 17145710]; YWHAE [PMID 15369779]; YWHAB (Y2H) [PMID 17145710]; SFN [PMID 15778465]; FOXO1 [PMID 11311120, 12507516]; ACTN2 (IP) [PMID 16713569]